# ABCA1
Organism: Homo sapiens
Protein name: Phospholipid-transporting ATPase ABCA1

Ligands in cell-cell communication lists:
PLTP (Phospholipid transfer protein): listed by CellTalkDB, Cellinker (via LIANA), ConnectomeDB2025, EMBRACE (via LIANA), ICELLNET v2, LIANA consensus, LRdb, NicheNet v2, OmniPath ligrecextra, Ramilowski 2015, connectomeDB2020, iTALK; secreted ligand; literature supported; PMID 14559902
LIN7C (Protein lin-7 homolog C): listed by CellTalkDB, Cellinker (via LIANA), EMBRACE (via LIANA), LIANA consensus, LRdb, NicheNet v2, OmniPath ligrecextra, Ramilowski 2015, iTALK; literature supported; PMID 16192275
RIMS2 (Regulating synaptic membrane exocytosis protein 2): listed by Baccin 2019 (via LIANA), CellTalkDB, Cellinker (via LIANA), EMBRACE (via LIANA), LIANA consensus, LRdb, OmniPath ligrecextra, Ramilowski 2015, iTALK; literature supported; PMID 16192289
APOA1 (Apolipoprotein A-I): listed by CellChatDB v2, CellPhoneDB v5, CellTalkDB, ConnectomeDB2025, LIANA consensus, NicheNet v1, NicheNet v2; ApoA signalling; cell-cell contact; Signaling by Apolipoprotein; ligand-receptor; predicted; PMID 20064972, 27100352, 12084722, 12511593, 22271762, 30458687
SHANK1 (SH3 and multiple ankyrin repeat domains protein 1): listed by Baccin 2019 (via LIANA), CellTalkDB, EMBRACE (via LIANA), LRdb, OmniPath ligrecextra, Ramilowski 2015, iTALK; literature supported; PMID 26198319, 32196115, 16192279
APOE (Apolipoprotein E): listed by CellTalkDB, ConnectomeDB2025, LIANA consensus; PMID 24814386, 14754908
CALM1 (Calmodulin-1): listed by LRdb, OmniPath ligrecextra, iTALK
CALM2 (Calmodulin-2): listed by LRdb, OmniPath ligrecextra, iTALK
CALM3 (Calmodulin-3): listed by LRdb, OmniPath ligrecextra, iTALK
MEGF10 (Multiple epidermal growth factor-like domains protein 10): listed by CellTalkDB, LIANA consensus, NicheNet v2; PMID 17205124
FADD (FAS-associated death domain protein): listed by CellTalkDB, LIANA consensus; PMID 12235128
25-Hydroxycholesterol: listed by MEBOCOST; metabolite transporter; PMID 16611739
Arachidonic acid: listed by MetaLinksDB; metabolite activation; score 911
Cholesterol: listed by MetaLinksDB; metabolite activation; score 997
Eicosapentaenoic acid: listed by MetaLinksDB; metabolite activation; score 900
Glyburide: listed by MetaLinksDB; metabolite inhibition; score 964
Linoleic acid: listed by MetaLinksDB; metabolite activation; score 920
Linolenelaidic acid: listed by MetaLinksDB; metabolite activation; score 908
Palmitic acid: listed by MetaLinksDB; metabolite activation; score 982
alpha-Linolenic acid: listed by MetaLinksDB; metabolite activation; score 908